Nuclear factor erythroid 2-related factor 2 (Nrf2) regulatory pathway
Oxidative Stress in Cardiovascular Diseases: Involvement of Nrf2 Antioxidant Redox Signaling in Macrophage Foam Cells Formation. Bee Kee Ooi, et al. Int J Mol Sci. 2017 Nov;18(11):2336. PMC5713305, Figure 2

Nuclear factor erythroid 2-related factor 2 (Nrf2) regulatory pathway. (A) Structural Nrf2-ECH homology (Neh) 1–7 domains of human Nrf2 protein; (B) Keap1-dependent and Keap1-independent mediated Nrf2 regulatory pathway. Under basal condition, Nrf2 undergoes Keap-1 mediated polyubiquitination and degradation in the proteasomes. Exposure of cells to oxidative stress triggers a conformational change in Keap1 through modification of its cysteine residues, which results in the release of Nrf2 from Keap1. Apart from Keap1-dependent pathway, Nrf2 activation is also mediated by p38, PKC, PI3K/AKT, MAPK/ERK and JNK via phosphorylation of the serine or threonine residues of Nrf2. Stabilized cytosolic Nrf2 are translocated into the nucleus whereby they form heterodimers with small Maf protein and activate cell defense genes. Keap1 indicates Kelch-like ECH-associated protein 1; RXRα, retinoid X receptor α; β-TrCP, β-transducin repeat-containing protein; Maf, musculoaponeurotic fibrosarcoma; ARE, antioxidant response element; CHD 6, chromo-ATPase/helicase DNA-binding protein 6; Ub, ubiquitin; PKC; protein kinase C; PI3K/AKT, phosphatidylinositol-3-kinase; MAPK, mitogen-activated protein kinase cascades; ERK, extracellular-signal-regulated kinase; JNK, c-Jun N-terminal kinase; NQO1, NADPH quinine oxidoreductase 1; GSTs, glutathione S-transferases; AKRs, aldo-keto reductases; GPX, glutathione peroxidase; GCLC, glutamate-cysteine ligase; GCLM, glutamate-cysteine ligase modifier subunit; GR, glutathione reductase; SOD, superoxide dismutase; TXN1, thioredoxin; TXNR, thioredoxin reductase 1, PRDX1, peroxiredoxin 1; HMOX1, heme oxygenase (decycling) 1; FECH, ferrochelatase, and; MRP, multidrug resistance-associated proteins.

Text mining of the figure suggests these Homo sapiens genes: MAF, RXRA, KEAP1, GCLM, GCLC, PRDX1, HMOX1, FECH
